A drug

Efficacy:
- Laxative

This drug is Senna (USP).
KEGG drug D04395
Also called: Senna extract; Senokot (TN)

Classification:
- Therapeutic category of drugs in Japan > 2  Agents affecting individual organs > 23  Digestive organ agents > 235  Purgatives, clysters > 2354  Phytochemical agents
- Risk category of Japanese OTC drugs > Designated second-class OTC drugs > Crude drugs > Senna
- Risk category of Japanese OTC drugs > Second-class OTC drugs > Crude drugs > Senna

Comment:
- Component of Perdiem (TN), Circanetten (TN)
- Therapeutic category: 2354
- Product: D04395<JP>

Cross-references:
- CAS: 8013-11-4
- PubChem: 17398092
